Functional roles, each with the reactions it catalyses.

NADH dehydrogenase, subunit 5
  NADH + H+ + Menaquinone 8 <=> NAD + Menaquinol 8 (rxn08971)
  NADH + H+ + Ubiquinone-8 => NAD + Ubiquinol-8 (rxn08975)
  NADH + H+ + 2-Demethylmenaquinone 8 <=> NAD + 2-Demethylmenaquinol 8 (rxn08976)
NAD(P)H-quinone oxidoreductase chain 5 (EC 1.6.5.2)
  NADPH + H+ + Ubiquinone-8 => NADP + Ubiquinol-8 (rxn08977)
  NADPH + H+ + Menaquinone 8 <=> NADP + Menaquinol 8 (rxn08978)
  NADPH + H+ + 2-Demethylmenaquinone 8 <=> NADP + 2-Demethylmenaquinol 8 (rxn08979)
  NADH [inside] + 4.5 H+ [inside] + Ubiquinone-8 [inside] => NAD [inside] + 3.5 H+ [outside] + Ubiquinol-8 [inside] (rxn10122)
  NADH [inside] + 3 H+ [inside] + Menaquinone 8 [inside] <=> NAD [inside] + 2 H+ [outside] + Menaquinol 8 [inside] (rxn10123)
  NADH [inside] + 3.8 H+ [inside] + 2-Demethylmenaquinone 8 [inside] <=> NAD [inside] + 2.8 H+ [outside] + 2-Demethylmenaquinol 8 [inside] (rxn10124)
NAD(P)H-quinone oxidoreductase chain H (EC 1.6.5.2)
  NADPH + H+ + Ubiquinone-8 => NADP + Ubiquinol-8 (rxn08977)
  NADPH + H+ + Menaquinone 8 <=> NADP + Menaquinol 8 (rxn08978)
  NADPH + H+ + 2-Demethylmenaquinone 8 <=> NADP + 2-Demethylmenaquinol 8 (rxn08979)
  NADH [inside] + 4.5 H+ [inside] + Ubiquinone-8 [inside] => NAD [inside] + 3.5 H+ [outside] + Ubiquinol-8 [inside] (rxn10122)
  NADH [inside] + 3 H+ [inside] + Menaquinone 8 [inside] <=> NAD [inside] + 2 H+ [outside] + Menaquinol 8 [inside] (rxn10123)
  NADH [inside] + 3.8 H+ [inside] + 2-Demethylmenaquinone 8 [inside] <=> NAD [inside] + 2.8 H+ [outside] + 2-Demethylmenaquinol 8 [inside] (rxn10124)
NAD(P)H-quinone oxidoreductase chain I (EC 1.6.5.2)
  NADPH + H+ + Ubiquinone-8 => NADP + Ubiquinol-8 (rxn08977)
  NADPH + H+ + Menaquinone 8 <=> NADP + Menaquinol 8 (rxn08978)
  NADPH + H+ + 2-Demethylmenaquinone 8 <=> NADP + 2-Demethylmenaquinol 8 (rxn08979)
  NADH [inside] + 4.5 H+ [inside] + Ubiquinone-8 [inside] => NAD [inside] + 3.5 H+ [outside] + Ubiquinol-8 [inside] (rxn10122)
  NADH [inside] + 3 H+ [inside] + Menaquinone 8 [inside] <=> NAD [inside] + 2 H+ [outside] + Menaquinol 8 [inside] (rxn10123)
  NADH [inside] + 3.8 H+ [inside] + 2-Demethylmenaquinone 8 [inside] <=> NAD [inside] + 2.8 H+ [outside] + 2-Demethylmenaquinol 8 [inside] (rxn10124)
NAD(P)H-quinone oxidoreductase chain J (EC 1.6.5.2)
  NADPH + H+ + Ubiquinone-8 => NADP + Ubiquinol-8 (rxn08977)
  NADPH + H+ + Menaquinone 8 <=> NADP + Menaquinol 8 (rxn08978)
  NADPH + H+ + 2-Demethylmenaquinone 8 <=> NADP + 2-Demethylmenaquinol 8 (rxn08979)
  NADH [inside] + 4.5 H+ [inside] + Ubiquinone-8 [inside] => NAD [inside] + 3.5 H+ [outside] + Ubiquinol-8 [inside] (rxn10122)
  NADH [inside] + 3 H+ [inside] + Menaquinone 8 [inside] <=> NAD [inside] + 2 H+ [outside] + Menaquinol 8 [inside] (rxn10123)
  NADH [inside] + 3.8 H+ [inside] + 2-Demethylmenaquinone 8 [inside] <=> NAD [inside] + 2.8 H+ [outside] + 2-Demethylmenaquinol 8 [inside] (rxn10124)
NAD(P)H-quinone oxidoreductase chain K (EC 1.6.5.2)
  NADPH + H+ + Ubiquinone-8 => NADP + Ubiquinol-8 (rxn08977)
  NADPH + H+ + Menaquinone 8 <=> NADP + Menaquinol 8 (rxn08978)
  NADPH + H+ + 2-Demethylmenaquinone 8 <=> NADP + 2-Demethylmenaquinol 8 (rxn08979)
  NADH [inside] + 4.5 H+ [inside] + Ubiquinone-8 [inside] => NAD [inside] + 3.5 H+ [outside] + Ubiquinol-8 [inside] (rxn10122)
  NADH [inside] + 3 H+ [inside] + Menaquinone 8 [inside] <=> NAD [inside] + 2 H+ [outside] + Menaquinol 8 [inside] (rxn10123)
  NADH [inside] + 3.8 H+ [inside] + 2-Demethylmenaquinone 8 [inside] <=> NAD [inside] + 2.8 H+ [outside] + 2-Demethylmenaquinol 8 [inside] (rxn10124)
NAD(P)H-quinone oxidoreductase subunit 3 (EC 1.6.5.2)
  NADPH + H+ + Ubiquinone-8 => NADP + Ubiquinol-8 (rxn08977)
  NADPH + H+ + Menaquinone 8 <=> NADP + Menaquinol 8 (rxn08978)
  NADPH + H+ + 2-Demethylmenaquinone 8 <=> NADP + 2-Demethylmenaquinol 8 (rxn08979)
  NADH [inside] + 4.5 H+ [inside] + Ubiquinone-8 [inside] => NAD [inside] + 3.5 H+ [outside] + Ubiquinol-8 [inside] (rxn10122)
  NADH [inside] + 3 H+ [inside] + Menaquinone 8 [inside] <=> NAD [inside] + 2 H+ [outside] + Menaquinol 8 [inside] (rxn10123)
  NADH [inside] + 3.8 H+ [inside] + 2-Demethylmenaquinone 8 [inside] <=> NAD [inside] + 2.8 H+ [outside] + 2-Demethylmenaquinol 8 [inside] (rxn10124)
NADH-quinone oxidoreductase chain F 2 (EC 1.6.99.5)
  NADH [inside] + 4.5 H+ [inside] + Ubiquinone-8 [inside] => NAD [inside] + 3.5 H+ [outside] + Ubiquinol-8 [inside] (rxn10122)
  NADH [inside] + 3 H+ [inside] + Menaquinone 8 [inside] <=> NAD [inside] + 2 H+ [outside] + Menaquinol 8 [inside] (rxn10123)
  NADH [inside] + 3.8 H+ [inside] + 2-Demethylmenaquinone 8 [inside] <=> NAD [inside] + 2.8 H+ [outside] + 2-Demethylmenaquinol 8 [inside] (rxn10124)
NADH-quinone oxidoreductase subunit 15 (EC 1.6.99.5)
  NADH [inside] + 4.5 H+ [inside] + Ubiquinone-8 [inside] => NAD [inside] + 3.5 H+ [outside] + Ubiquinol-8 [inside] (rxn10122)
  NADH [inside] + 3 H+ [inside] + Menaquinone 8 [inside] <=> NAD [inside] + 2 H+ [outside] + Menaquinol 8 [inside] (rxn10123)
  NADH [inside] + 3.8 H+ [inside] + 2-Demethylmenaquinone 8 [inside] <=> NAD [inside] + 2.8 H+ [outside] + 2-Demethylmenaquinol 8 [inside] (rxn10124)
NADH ubiquinone oxidoreductase chain A (EC 1.6.5.3)
  NADH [inside] + 4.5 H+ [inside] + Ubiquinone-8 [inside] => NAD [inside] + 3.5 H+ [outside] + Ubiquinol-8 [inside] (rxn10122)
NADH-ubiquinone oxidoreductase chain B (EC 1.6.5.3)
  NADH [inside] + 4.5 H+ [inside] + Ubiquinone-8 [inside] => NAD [inside] + 3.5 H+ [outside] + Ubiquinol-8 [inside] (rxn10122)
NADH-ubiquinone oxidoreductase chain C (EC 1.6.5.3)
  NADH [inside] + 4.5 H+ [inside] + Ubiquinone-8 [inside] => NAD [inside] + 3.5 H+ [outside] + Ubiquinol-8 [inside] (rxn10122)
NADH-ubiquinone oxidoreductase chain D (EC 1.6.5.3)
  NADH [inside] + 4.5 H+ [inside] + Ubiquinone-8 [inside] => NAD [inside] + 3.5 H+ [outside] + Ubiquinol-8 [inside] (rxn10122)
NADH-ubiquinone oxidoreductase chain E (EC 1.6.5.3)
  NADH [inside] + 4.5 H+ [inside] + Ubiquinone-8 [inside] => NAD [inside] + 3.5 H+ [outside] + Ubiquinol-8 [inside] (rxn10122)
NADH-ubiquinone oxidoreductase chain F (EC 1.6.5.3)
  NADH [inside] + 4.5 H+ [inside] + Ubiquinone-8 [inside] => NAD [inside] + 3.5 H+ [outside] + Ubiquinol-8 [inside] (rxn10122)
NADH-ubiquinone oxidoreductase chain G (EC 1.6.5.3)
  NADH [inside] + 4.5 H+ [inside] + Ubiquinone-8 [inside] => NAD [inside] + 3.5 H+ [outside] + Ubiquinol-8 [inside] (rxn10122)
NADH-ubiquinone oxidoreductase chain H (EC 1.6.5.3)
  NADH [inside] + 4.5 H+ [inside] + Ubiquinone-8 [inside] => NAD [inside] + 3.5 H+ [outside] + Ubiquinol-8 [inside] (rxn10122)
NADH-ubiquinone oxidoreductase chain I (EC 1.6.5.3)
  NADH [inside] + 4.5 H+ [inside] + Ubiquinone-8 [inside] => NAD [inside] + 3.5 H+ [outside] + Ubiquinol-8 [inside] (rxn10122)
NADH-ubiquinone oxidoreductase chain J (EC 1.6.5.3)
  NADH [inside] + 4.5 H+ [inside] + Ubiquinone-8 [inside] => NAD [inside] + 3.5 H+ [outside] + Ubiquinol-8 [inside] (rxn10122)
NADH-ubiquinone oxidoreductase chain K (EC 1.6.5.3)
  NADH [inside] + 4.5 H+ [inside] + Ubiquinone-8 [inside] => NAD [inside] + 3.5 H+ [outside] + Ubiquinol-8 [inside] (rxn10122)
NADH-ubiquinone oxidoreductase chain L (EC 1.6.5.3)
  NADH [inside] + 4.5 H+ [inside] + Ubiquinone-8 [inside] => NAD [inside] + 3.5 H+ [outside] + Ubiquinol-8 [inside] (rxn10122)
NADH-ubiquinone oxidoreductase chain M (EC 1.6.5.3)
  NADH [inside] + 4.5 H+ [inside] + Ubiquinone-8 [inside] => NAD [inside] + 3.5 H+ [outside] + Ubiquinol-8 [inside] (rxn10122)
NADH-ubiquinone oxidoreductase chain N (EC 1.6.5.3)
  NADH [inside] + 4.5 H+ [inside] + Ubiquinone-8 [inside] => NAD [inside] + 3.5 H+ [outside] + Ubiquinol-8 [inside] (rxn10122)

The SEED subsystem above is Respiratory Complex I.
Class: Respiration > Electron donating reactions